Organism: Homo sapiens
Source: iPTMnet

Substrates (phosphorylation sites) (3):
- IKBKB (inhibitor of nuclear factor kappa B kinase subunit beta): S181 (neXtProt); PMID 18037881
- RELA (RELA proto-oncogene, NF-kB subunit): S536 (SIGNOR); PMID 15489227
- NFKBIA (NFKB inhibitor alpha): S32 (HPRD); PMID 16319058

Enzyme: IKBKG (inhibitor of nuclear factor kappa B kinase regulatory subunit gamma)
